Organism: Pelobacter propionicus (strain DSM 2379 / NBRC 103807 / OttBd1)

Sub-pathway: L-tryptophan from chorismate
Step 2 of 5: Anthranilate phosphoribosyltransferase, gene trpD (Ppro_0712), UniProt A1ALX3, EC 2.4.2.18
  N-(5-phospho-beta-D-ribosyl)anthranilate + diphosphate = 5-phospho-alpha-D-ribose 1-diphosphate + anthranilate [RHEA:11768]
  Cofactors: Mg(2+)
  Evidence for the pathway: by sequence model
Step 3 of 5: N-(5'-phosphoribosyl)anthranilate isomerase, gene trpF (Ppro_1292), UniProt A1ANJ2, EC 5.3.1.24
  N-(5-phospho-beta-D-ribosyl)anthranilate = 1-(2-carboxyphenylamino)-1-deoxy-D-ribulose 5-phosphate [RHEA:21540]
  Evidence for the pathway: by sequence model
Step 5 of 5: Tryptophan synthase alpha chain, gene trpA (Ppro_1162), UniProt A1AN65, EC 4.2.1.20
  (1S,2R)-1-C-(indol-3-yl)glycerol 3-phosphate + L-serine = D-glyceraldehyde 3-phosphate + L-tryptophan + H2O [RHEA:10532]
  Evidence for the pathway: by sequence model

Pathway: L-tryptophan biosynthesis (amino-acid biosynthesis) in Pelobacter propionicus (strain DSM 2379 / NBRC 103807 / OttBd1).
